A KEGG reference pathway (all organisms)

Reaction sequence 1:
1. L-Lysine => 5-Aminopentanamide. Reaction R00449: L-Lysine + Oxygen <=> 5-Aminopentanamide + CO2 + H2O [EC 1.13.12.2]. Catalysed by lysine 2-monooxygenase (davB, K00468).
2. 5-Aminopentanamide => 5-Aminopentanoate. Reaction R02273: 5-Aminopentanamide + H2O <=> 5-Aminopentanoate + Ammonia [EC 3.5.1.30]. Catalysed by 5-aminopentanamidase (davA, K01506).
3. 5-Aminopentanoate <=> 5-Oxopentanoate. Reaction R02274: 5-Aminopentanoate + 2-Oxoglutarate <=> 5-Oxopentanoate + L-Glutamate [EC 2.6.1.48]. Catalysed by 4-aminobutyrate aminotransferase / (S)-3-amino-2-methylpropionate transaminase / 5-aminovalerate transaminase (gabT, K07250); 5-aminovalerate/4-aminobutyrate aminotransferase (davT, gabT, K14268). Genes: E. coli gabT.
4. 5-Oxopentanoate <=> Glutarate. Reaction R02401: 5-Oxopentanoate + NAD+ + H2O <=> Glutarate + NADH + H+ [EC 1.2.1.20]. Catalysed by succinate-semialdehyde dehydrogenase / glutarate-semialdehyde dehydrogenase (gabD, K00135). Genes: budding yeast UGA2; E. coli gabD.
5. Glutarate + 2-Oxoglutarate => (S)-2-Hydroxyglutarate + Succinate. Reaction R12216: Glutarate + 2-Oxoglutarate + Oxygen <=> (S)-2-Hydroxyglutarate + Succinate + CO2 [EC 1.14.11.64]. Catalysed by glutarate dioxygenase (csiD, K15737). Genes: E. coli glaH.
6. (S)-2-Hydroxyglutarate => 2-Oxoglutarate. Reaction R12217: (S)-2-Hydroxyglutarate + Quinone <=> 2-Oxoglutarate + Hydroquinone [EC 1.1.5.13]. Catalysed by (S)-2-hydroxyglutarate dehydrogenase (lhgO, K15736). Genes: E. coli lhgD.
7. From the product of step 4: Glutarate => Glutaryl-CoA. Reaction R13035: Glutarate + Succinyl-CoA <=> Glutaryl-CoA + Succinate [EC 2.8.3.-]. Catalysed by glutaryl-CoA transferase (gcdG, caiB, K01041).
8. Glutaryl-CoA => Crotonoyl-CoA. Reaction R02488: Glutaryl-CoA + Electron-transferring flavoprotein <=> Crotonoyl-CoA + Reduced electron-transferring flavoprotein + CO2 [EC 1.3.8.6]. Catalysed by glutaryl-CoA dehydrogenase (GCDH, gcdH, K00252). Genes: human GCDH.
9. Crotonoyl-CoA => (S)-3-Hydroxybutanoyl-CoA. Reaction R03026: (S)-3-Hydroxybutanoyl-CoA <=> Crotonoyl-CoA + H2O [EC 4.2.1.150, 4.2.1.17]. Catalysed by enoyl-CoA hydratase (paaF, echA, K01692); 3-hydroxyacyl-CoA dehydrogenase / enoyl-CoA hydratase / 3-hydroxybutyryl-CoA epimerase (fadJ, K01782); 3-hydroxyacyl-CoA dehydrogenase / enoyl-CoA hydratase / 3-hydroxybutyryl-CoA epimerase / enoyl-CoA isomerase (fadB, K01825); enoyl-CoA hydratase (ECHS1, K07511); enoyl-CoA hydratase / 3-hydroxyacyl-CoA dehydrogenase / 3,2-trans-enoyl-CoA isomerase (EHHADH, K07514); enoyl-CoA hydratase / long-chain 3-hydroxyacyl-CoA dehydrogenase (HADHA, K07515). Genes: human ECHS1, EHHADH, HADHA; Arabidopsis ECHIA; E. coli paaF, fadJ, fadB.
10. (S)-3-Hydroxybutanoyl-CoA <=> Acetoacetyl-CoA. Reaction R01975: (S)-3-Hydroxybutanoyl-CoA + NAD+ <=> Acetoacetyl-CoA + NADH + H+ [EC 1.1.1.35]. Catalysed by 3-hydroxyacyl-CoA dehydrogenase (HADH, K00022); 3-hydroxyacyl-CoA dehydrogenase / enoyl-CoA hydratase / 3-hydroxybutyryl-CoA epimerase (fadJ, K01782); 3-hydroxyacyl-CoA dehydrogenase / enoyl-CoA hydratase / 3-hydroxybutyryl-CoA epimerase / enoyl-CoA isomerase (fadB, K01825); enoyl-CoA hydratase / 3-hydroxyacyl-CoA dehydrogenase / 3,2-trans-enoyl-CoA isomerase (EHHADH, K07514). Genes: human HADH, EHHADH; E. coli fadJ, fadB.
11. Acetoacetyl-CoA => Acetyl-CoA. Reaction R00238: 2 Acetyl-CoA <=> CoA + Acetoacetyl-CoA [EC 2.3.1.16, 2.3.1.9]. Catalysed by acetyl-CoA C-acetyltransferase (ACAT, atoB, K00626). Genes: human ACAT1, ACAT2; budding yeast ERG10; Arabidopsis AACT1, ACAT2; E. coli atoB, yqeF.

Reaction sequence 2:
1. Reaction R00460: L-Lysine <=> D-Lysine [EC 5.1.1.10, 5.1.1.5]. Catalysed by amino-acid racemase (racX, ygeA, K25316); amino-acid racemase (alr, bsrV, K25317). Genes: E. coli ygeA.
2. Reaction R13034: D-Lysine <=> 6-Amino-2-oxohexanoate. Catalysed by D-lysine oxidase (amaD, K26064).
3. 6-Amino-2-oxohexanoate => Delta1-Piperideine-2-carboxylate. Reaction R04175: 6-Amino-2-oxohexanoate <=> Delta1-Piperideine-2-carboxylate + H2O. Non-enzymatic.
4. Delta1-Piperideine-2-carboxylate => L-Pipecolate. Reaction R02203: L-Pipecolate + NADP+ <=> Delta1-Piperideine-2-carboxylate + NADPH + H+ [EC 1.5.1.1, 1.5.1.21]. Catalysed by delta1-piperideine-2-carboxylate reductase (dpkA, lhpD, K13609); 1-piperideine-2-carboxylate/1-pyrroline-2-carboxylate reductase [NAD(P)H] (lhpI, K19743). Genes: Arabidopsis AT5G52810.
5. L-Pipecolate => (S)-2,3,4,5-Tetrahydropyridine-2-carboxylate. Reaction R08414: (S)-2,3,4,5-Tetrahydropyridine-2-carboxylate <=> L-Pipecolate. Catalysed by L-pipecolate oxidase (amaA, K26065).
6. (S)-2,3,4,5-Tetrahydropyridine-2-carboxylate => L-2-Aminoadipate 6-semialdehyde. Reaction R02317: (S)-2,3,4,5-Tetrahydropyridine-2-carboxylate + H2O <=> L-2-Aminoadipate 6-semialdehyde [EC 1.2.1.31, 1.4.1.18]. Enzyme: L-aminoadipate-semialdehyde dehydrogenase.
7. Reaction R13037: L-2-Aminoadipate 6-semialdehyde <=> L-2-Aminoadipate. Catalysed by L-aminoadipate-semialdehyde dehydrogenase (amaB, K26061).
8. L-2-Aminoadipate <=> 2-Oxoadipate. Reaction R01939: L-2-Aminoadipate + 2-Oxoglutarate <=> 2-Oxoadipate + L-Glutamate [EC 2.6.1.39]. Catalysed by kynurenine/2-aminoadipate aminotransferase (AADAT, KAT2, K00825); 2-aminoadipate transaminase (K26062). Genes: human AADAT.
9. 2-Oxoadipate => (R)-2-Hydroxyglutarate. Reaction R13011: 2-Oxoadipate + Oxygen <=> (R)-2-Hydroxyglutarate + CO2 [EC 1.13.11.93]. Catalysed by 2-oxoadipate dioxygenase/decarboxylase (ydcJ, K25986); 2-oxoadipate dioxygenase/decarboxylase (HGLS, K28522). Genes: Arabidopsis AT1G07040; E. coli ydcJ.
10. Reaction R13036: (R)-2-Hydroxyglutarate <=> 2-Oxoglutarate [EC 1.1.-.-]. Catalysed by (R)-2-hydroxyglutarate dehydrogenase (ydiJ, K26063). Genes: E. coli ydiJ.
11. 2-Oxoglutarate => Succinate. Reaction R12216 (csiD), as in step 5 of reaction sequence 1.

Reaction sequence 3:
1. L-Lysine => N6-(L-1,3-Dicarboxypropyl)-L-lysine. Reaction R00716: N6-(L-1,3-Dicarboxypropyl)-L-lysine + NADP+ + H2O <=> L-Lysine + 2-Oxoglutarate + NADPH + H+ [EC 1.5.1.8]. Catalysed by alpha-aminoadipic semialdehyde synthase (AASS, K14157). Genes: human AASS; Arabidopsis AT4G33150.
2. N6-(L-1,3-Dicarboxypropyl)-L-lysine <=> L-2-Aminoadipate 6-semialdehyde. Reaction R02313: N6-(L-1,3-Dicarboxypropyl)-L-lysine + NAD+ + H2O <=> L-Glutamate + L-2-Aminoadipate 6-semialdehyde + NADH + H+ [EC 1.5.1.9]. Catalysed by alpha-aminoadipic semialdehyde synthase (AASS, K14157). Genes: human AASS; Arabidopsis AT4G33150.
3. L-2-Aminoadipate 6-semialdehyde => L-2-Aminoadipate. Reaction R03102: L-2-Aminoadipate 6-semialdehyde + NAD+ + H2O <=> L-2-Aminoadipate + NADH + H+ [EC 1.2.1.31]. Catalysed by aldehyde dehydrogenase family 7 member A1 (ALDH7A1, K14085). Genes: human ALDH7A1; Arabidopsis ALDH7B4. Alternatively: Reaction R03103: L-2-Aminoadipate 6-semialdehyde + NADP+ + H2O <=> L-2-Aminoadipate + NADPH + H+ [EC 1.2.1.31]. Catalysed by aldehyde dehydrogenase family 7 member A1 (ALDH7A1, K14085). Genes: human ALDH7A1; Arabidopsis ALDH7B4.
4. L-2-Aminoadipate <=> 2-Oxoadipate. Reaction R01939 (AADAT, 2-aminoadipate transaminase), as in step 8 of reaction sequence 2.
5. 2-Oxoadipate + Enzyme N6-(lipoyl)lysine => [Dihydrolipoyllysine-residue succinyltransferase] S-glutaryldihydrolipoyllysine. Reaction R01940: 2-Oxoadipate + Enzyme N6-(lipoyl)lysine <=> [Dihydrolipoyllysine-residue succinyltransferase] S-glutaryldihydrolipoyllysine + CO2 [EC 1.2.4.-]. Catalysed by 2-oxoadipate dehydrogenase E1 component (DHKTD1, K15791). Genes: human DHTKD1. Alternatively: Reaction R13166: 2-Oxoadipate + Thiamin diphosphate <=> 4-Carboxy-1-hydroxybutyryl-ThPP + CO2 [EC 1.2.4.-]. Catalysed by 2-oxoadipate dehydrogenase E1 component (DHKTD1, K15791). Genes: human DHTKD1. Then: Reaction R13167: 4-Carboxy-1-hydroxybutyryl-ThPP + Enzyme N6-(lipoyl)lysine <=> [Dihydrolipoyllysine-residue succinyltransferase] S-glutaryldihydrolipoyllysine + Thiamin diphosphate [EC 1.2.4.-]. Catalysed by 2-oxoadipate dehydrogenase E1 component (DHKTD1, K15791). Genes: human DHTKD1.
6. [Dihydrolipoyllysine-residue succinyltransferase] S-glutaryldihydrolipoyllysine => Glutaryl-CoA. Reaction R02571: Glutaryl-CoA + Enzyme N6-(dihydrolipoyl)lysine <=> CoA + [Dihydrolipoyllysine-residue succinyltransferase] S-glutaryldihydrolipoyllysine [EC 2.3.1.61]. Catalysed by 2-oxoglutarate dehydrogenase E2 component (dihydrolipoamide succinyltransferase) (DLST, sucB, K00658). Genes: human DLST; budding yeast KGD2; Arabidopsis AT4G26910, AT5G55070; E. coli sucB.
- Alternative to steps 5-6: 2-Oxoadipate => Glutaryl-CoA. Reaction R01933: 2-Oxoadipate + CoA + NAD+ <=> Glutaryl-CoA + CO2 + NADH + H+ [EC 1.2.1.-]. Catalysed by dihydrolipoyl dehydrogenase (DLD, lpd, K00382); 2-oxoglutarate dehydrogenase E2 component (dihydrolipoamide succinyltransferase) (DLST, sucB, K00658); 2-oxoadipate dehydrogenase E1 component (DHKTD1, K15791). Genes: human DLD, DLST, DHTKD1; budding yeast LPD1, KGD2; Arabidopsis mtLPD1, LPD1, mtLPD2, AT4G16155, AT4G26910, AT5G55070; E. coli lpd, sucB.
7. New starting compound: Enzyme N6-(dihydrolipoyl)lysine => Enzyme N6-(lipoyl)lysine. Reaction R07618: Enzyme N6-(dihydrolipoyl)lysine + NAD+ <=> Enzyme N6-(lipoyl)lysine + NADH + H+ [EC 1.8.1.4]. Catalysed by dihydrolipoyl dehydrogenase (DLD, lpd, K00382). Genes: human DLD; budding yeast LPD1; Arabidopsis mtLPD1, LPD1, mtLPD2, AT4G16155; E. coli lpd.
8. From the product of step 6: Glutaryl-CoA => Crotonoyl-CoA. Reaction R02488 (GCDH), as in step 8 of reaction sequence 1.
9. Crotonoyl-CoA => (S)-3-Hydroxybutanoyl-CoA. Reaction R03026 (paaF, fadJ, fadB, ECHS1, EHHADH, HADHA), as in step 9 of reaction sequence 1.
10. (S)-3-Hydroxybutanoyl-CoA <=> Acetoacetyl-CoA. Reaction R01975 (HADH, fadJ, fadB, EHHADH), as in step 10 of reaction sequence 1.

Reaction sequence 4:
1. L-Lysine => Cadaverine. Reaction R00462: L-Lysine <=> Cadaverine + CO2 [EC 4.1.1.18]. Catalysed by lysine decarboxylase (ldcC, cadA, K01582). Genes: E. coli ldcC, cadA.
2. Cadaverine => 5-Aminopentanal. Reaction R12214: Cadaverine + 2-Oxoglutarate <=> 5-Aminopentanal + L-Glutamate [EC 2.6.1.82]. Catalysed by putrescine aminotransferase (patA, K09251). Genes: E. coli patA.
3. 5-Aminopentanal => 5-Aminopentanoate. Reaction R12215: 5-Aminopentanal + NAD+ + H2O <=> 5-Aminopentanoate + NADH + H+ [EC 1.2.1.19]. Catalysed by aminobutyraldehyde dehydrogenase (prr, K00137). Genes: E. coli patD.
4. 5-Aminopentanoate <=> 5-Oxopentanoate. Reaction R02274 (gabT, davT), as in step 3 of reaction sequence 1.
5. 5-Oxopentanoate <=> Glutarate. Reaction R02401 (gabD), as in step 4 of reaction sequence 1.
6. Glutarate + 2-Oxoglutarate => (S)-2-Hydroxyglutarate + Succinate. Reaction R12216 (csiD), as in step 5 of reaction sequence 1.
7. (S)-2-Hydroxyglutarate => 2-Oxoglutarate. Reaction R12217 (lhgO), as in step 6 of reaction sequence 1.

Further reactions:
- L-Lysine => 6-Amino-2-oxohexanoate. Reaction R00447: L-Lysine + Oxygen + H2O <=> 6-Amino-2-oxohexanoate + Ammonia + Hydrogen peroxide [EC 1.4.3.14]. Enzyme: L-lysine oxidase.
- L-Lysine => N6-Acetyl-L-lysine. Reaction R00454: L-Lysine + Acetyl-CoA <=> N6-Acetyl-L-lysine + CoA [EC 2.3.1.306]. Catalysed by acetyl-CoA:lysine N6-acetyltransferase (LYC1, K18854).
- N6-Acetyl-L-lysine => L-Lysine. Reaction R00458: N6-Acetyl-L-lysine + H2O <=> Acetate + L-Lysine [EC 3.5.1.17]. Enzyme: acyl-lysine deacylase.
- Reaction R00461: L-Lysine <=> (3S)-3,6-Diaminohexanoate [EC 5.4.3.2]. Catalysed by lysine 2,3-aminomutase (kamA, K01843).
- Reaction R03275: (3S)-3,6-Diaminohexanoate <=> (3S,5S)-3,5-Diaminohexanoate [EC 5.4.3.3]. Catalysed by beta-lysine 5,6-aminomutase alpha subunit (kamD, K01844); beta-lysine 5,6-aminomutase beta subunit (kamE, K18011).
- (3S,5S)-3,5-Diaminohexanoate <=> (S)-5-Amino-3-oxohexanoic acid. Reaction R03349: (3S,5S)-3,5-Diaminohexanoate + H2O + NAD+ <=> (S)-5-Amino-3-oxohexanoic acid + Ammonia + NADH + H+ [EC 1.4.1.11]. Catalysed by L-erythro-3,5-diaminohexanoate dehydrogenase (kdd, K18012).
- (S)-5-Amino-3-oxohexanoic acid => Acetoacetate + L-3-Aminobutyryl-CoA. Reaction R10564: (S)-5-Amino-3-oxohexanoic acid + Acetyl-CoA <=> L-3-Aminobutyryl-CoA + Acetoacetate [EC 2.3.1.247]. Catalysed by 3-keto-5-aminohexanoate cleavage enzyme (kce, K18013).
- L-3-Aminobutyryl-CoA => Crotonoyl-CoA. Reaction R03030: L-3-Aminobutyryl-CoA <=> Crotonoyl-CoA + Ammonia [EC 4.3.1.14]. Catalysed by 3-aminobutyryl-CoA ammonia-lyase (kal, K18014).
- Acetoacetate + Butanoyl-CoA => Acetoacetyl-CoA. Reaction R01365: Butanoyl-CoA + Acetoacetate <=> Butanoic acid + Acetoacetyl-CoA [EC 2.8.3.9]. Catalysed by acetate CoA/acetoacetate CoA-transferase alpha subunit (atoD, K01034); acetate CoA/acetoacetate CoA-transferase beta subunit (atoA, K01035). Genes: E. coli atoD, atoA.
- L-Lysine => N6-(L-1,3-Dicarboxypropyl)-L-lysine. Reaction R00715: N6-(L-1,3-Dicarboxypropyl)-L-lysine + NAD+ + H2O <=> L-Lysine + 2-Oxoglutarate + NADH + H+ [EC 1.5.1.7]. Catalysed by saccharopine dehydrogenase (NAD+, L-lysine forming) (LYS1, K00290). Genes: budding yeast LYS1.
- N6-(L-1,3-Dicarboxypropyl)-L-lysine <=> L-2-Aminoadipate 6-semialdehyde. Reaction R02315: N6-(L-1,3-Dicarboxypropyl)-L-lysine + NADP+ + H2O <=> L-Glutamate + L-2-Aminoadipate 6-semialdehyde + NADPH + H+ [EC 1.5.1.10]. Catalysed by saccharopine dehydrogenase (NADP+, L-glutamate forming) (LYS9, K00293); spermidine synthase / saccharopine dehydrogenase (NADP+, L-glutamate-forming) (SPE3-LYS9, K24034). Genes: budding yeast LYS9.
- L-Lysine => N6-Acetyl-L-lysine. Reaction R01620: Acetyl phosphate + L-Lysine <=> Orthophosphate + N6-Acetyl-L-lysine [EC 2.3.1.32]. Catalysed by acetyl-CoA:lysine N6-acetyltransferase (LYC1, K18854).
- N6-Acetyl-L-lysine <=> 6-Acetamido-2-oxohexanoate. Reaction R04029: N6-Acetyl-L-lysine + 2-Oxoglutarate <=> 6-Acetamido-2-oxohexanoate + L-Glutamate [EC 2.6.1.65]. Enzyme: N6-acetyl-beta-lysine transaminase.
- 6-Acetamido-2-oxohexanoate <=> 5-Acetamidopentanoate. Reaction R04142: 5-Acetamidopentanoate + NADH + H+ + CO2 <=> 6-Acetamido-2-oxohexanoate + NAD+ + H2O [EC 1.2.4.-].
- 5-Acetamidopentanoate <=> 5-Aminopentanoate. Reaction R02276: 5-Acetamidopentanoate + H2O <=> Acetate + 5-Aminopentanoate [EC 3.5.1.63]. Enzyme: 4-acetamidobutyrate deacetylase.
- 6-Acetamido-2-oxohexanoate => 6-Amino-2-oxohexanoate. Reaction R04174: 6-Acetamido-2-oxohexanoate + H2O <=> Acetate + 6-Amino-2-oxohexanoate [EC 3.5.1.17]. Enzyme: acyl-lysine deacylase.
- Glutarate => Glutaryl-CoA. Reaction R02402: ATP + Glutarate + CoA <=> ADP + Orthophosphate + Glutaryl-CoA [EC 6.2.1.6]. Enzyme: glutarate---CoA ligase.
- D-Lysine <=> 6-Amino-2-oxohexanoate. Reaction R02851: D-Lysine + 2-Oxo acid <=> 6-Amino-2-oxohexanoate + D-Amino acid [EC 2.6.1.21]. Catalysed by D-alanine transaminase (dat, K00824).
- Reaction R02852: D-Lysine <=> (2R,5S)-2,5-Diaminohexanoate [EC 5.4.3.3]. Catalysed by beta-lysine 5,6-aminomutase alpha subunit (kamD, K01844); beta-lysine 5,6-aminomutase beta subunit (kamE, K18011).
- (2R,5S)-2,5-Diaminohexanoate <=> 2-Amino-5-oxohexanoate. Reaction R04687: (2R,5S)-2,5-Diaminohexanoate + H2O + NAD+ <=> 2-Amino-5-oxohexanoate + Ammonia + NADH + H+ [EC 1.4.1.12]. Catalysed by 2,4-diaminopentanoate dehydrogenase (ord, K21672).
- (2R,5S)-2,5-Diaminohexanoate <=> 2-Amino-5-oxohexanoate. Reaction R04688: (2R,5S)-2,5-Diaminohexanoate + H2O + NADP+ <=> 2-Amino-5-oxohexanoate + Ammonia + NADPH + H+ [EC 1.4.1.12]. Catalysed by 2,4-diaminopentanoate dehydrogenase (ord, K21672).
- D-Lysine => Cadaverine. Reaction R12305: D-Lysine <=> Cadaverine + CO2 [EC 4.1.1.116]. Catalysed by D-ornithine/D-lysine decarboxylase (dokD, K23385).
- Delta1-Piperideine-2-carboxylate => L-Pipecolate. Reaction R02201: L-Pipecolate + NAD+ <=> Delta1-Piperideine-2-carboxylate + NADH + H+ [EC 1.5.1.1]. Catalysed by 1-piperideine-2-carboxylate/1-pyrroline-2-carboxylate reductase [NAD(P)H] (lhpI, K19743). Genes: Arabidopsis AT5G52810.
- L-Pipecolate => (S)-2,3,4,5-Tetrahydropyridine-2-carboxylate. Reaction R02204: L-Pipecolate + Oxygen <=> (S)-2,3,4,5-Tetrahydropyridine-2-carboxylate + Hydrogen peroxide [EC 1.5.3.7]. Catalysed by sarcosine oxidase / L-pipecolate oxidase (PIPOX, K00306). Genes: human PIPOX; Arabidopsis AT2G24580.
- L-Pipecolate => (S)-2,3,4,5-Tetrahydropyridine-2-carboxylate. Reaction R02205: L-Pipecolate + FAD <=> FADH2 + (S)-2,3,4,5-Tetrahydropyridine-2-carboxylate [EC 1.5.99.3]. Enzyme: L-pipecolate dehydrogenase.
- D-Lysopine <=> L-Lysine. Reaction R00452: D-Lysopine + NADP+ + H2O <=> L-Lysine + Pyruvate + NADPH + H+ [EC 1.5.1.16]. Enzyme: D-lysopine dehydrogenase.
- Links Butanoyl-CoA and Crotonoyl-CoA. Reaction R01171: Butanoyl-CoA + NAD+ <=> Crotonoyl-CoA + NADH + H+ [EC 1.3.1.44]. Enzyme: trans-2-enoyl-CoA reductase (NAD+).
- Protein lysine => Procollagen 5-hydroxy-L-lysine. Reaction R03376: Protein lysine + 2-Oxoglutarate + Oxygen <=> Procollagen 5-hydroxy-L-lysine + Succinate + CO2 [EC 1.14.11.4]. Catalysed by procollagen-lysine,2-oxoglutarate 5-dioxygenase 1 (PLOD1, K00473); procollagen-lysine,2-oxoglutarate 5-dioxygenase 2 (PLOD2, K13645); lysyl hydroxylase/galactosyltransferase/glucosyltransferase (PLOD3, K13646); procollagen-lysine,2-oxoglutarate 5-dioxygenase, invertebrate (PLODN, K13647). Genes: human PLOD1, PLOD2, PLOD3.
- Procollagen 5-hydroxy-L-lysine => 5-(D-Galactosyloxy)-L-lysine-procollagen. Reaction R03380: UDP-alpha-D-galactose + Procollagen 5-hydroxy-L-lysine <=> UDP + 5-(D-Galactosyloxy)-L-lysine-procollagen [EC 2.4.1.50]. Catalysed by collagen beta-1,O-galactosyltransferase (GLT25D, K11703); lysyl hydroxylase/galactosyltransferase/glucosyltransferase (PLOD3, K13646). Genes: human COLGALT2, COLGALT1, PLOD3.
- L-Hydroxylysine => 5-Phosphooxy-L-lysine. Reaction R03378: GTP + L-Hydroxylysine <=> GDP + 5-Phosphooxy-L-lysine [EC 2.7.1.81]. Catalysed by hydroxylysine kinase (AGPHD1, K18201). Genes: human HYKK.
- 5-Phosphooxy-L-lysine => L-2-Aminoadipate 6-semialdehyde. Reaction R10270: 5-Phosphooxy-L-lysine + H2O <=> L-2-Aminoadipate 6-semialdehyde + Ammonia + Orthophosphate [EC 4.2.3.134]. Catalysed by 5-phosphonooxy-L-lysine phospho-lyase (AGXT2L2, K18202). Genes: human PHYKPL.
- Protein lysine => Protein N6-methyl-L-lysine. Reaction R03875: Protein lysine + S-Adenosyl-L-methionine <=> Protein N6-methyl-L-lysine + S-Adenosyl-L-homocysteine [EC 2.1.1.354, 2.1.1.355, 2.1.1.356, 2.1.1.357, 2.1.1.359, 2.1.1.360, 2.1.1.361, 2.1.1.364, 2.1.1.367, 2.1.1.368, 2.1.1.369, 2.1.1.370, 2.1.1.371, 2.1.1.372, 2.1.1.59, 2.1.1.60]. Catalysed by [histone H3]-lysine9 N-methyltransferase (ecotropic virus integration site 1 protein) (MECOM, EVI1, K04462); [histone H3]-lysine4 N-trimethyltransferase ASH1L (ASH1L, K06101); [histone H3]-lysine4 N-trimethyltransferase MLL1 (MLL1, K09186); [histone H3]-lysine4 N-trimethyltransferase MLL2 (MLL2, ALR, K09187); [histone H3]-lysine4 N-trimethyltransferase MLL3 (MLL3, K09188); [histone H3]-lysine4 N-trimethyltransferase MLL5 (MLL5, K09189); [histone H3]-lysine9 N-trimethyltransferase SUV39H (SUV39H, CLR4, K11419); [histone H3]-lysine9 N-trimethyltransferase EHMT (EHMT, K11420); [histone H3]-lysine4 N-trimethyltransferase SETD1 (SETD1, SET1, K11422); [histone H3]-lysine36 N-trimethyltransferase (SETD2, K11423); [histone H3]-lysine36 N-dimethyltransferase NSD2 (WHSC1, MMSET, K11424); [histone H3]-lysine4 N-dimethyltransferase / [histone H3]-lysine27 N-dimethyltransferase (WHSC1L1, NSD3, K11425); [histone H3]-lysine4/36 N-trimethyltransferase SMYD (SMYD, K11426); [histone H3]-lysine79 N-trimethyltransferase (DOT1L, DOT1, K11427); [histone H4]-lysine20 N-methyltransferase SETD8 (SETD8, K11428); [histone H3]-lysine27 N-trimethyltransferase EZH2 (EZH2, K11430); [histone H3]-lysine4 N-methyltransferase (SETD7, K11431); [histone H3]-lysine9 N-trimethyltransferase PRDM2 (PRDM2, RIZ, K11432); [histone H3]-lysine36 N-dimethyltransferase SETMAR (SETMAR, K11433); [histone H3]-lysine4 N-trimethyltransferase MLL4 (MLL4, K14959); [histone H3]-lysine36 N-dimethyltransferase NSD1 (NSD1, K15588); [histone H3]-lysine27 N-trimethyltransferase EZH1 (EZH1, K17451); [histone H3]-lysine9 N-trimethyltransferase SETDB2 (SETDB2, K18494); [cytochrome c]-lysine N-methyltransferase (CTM1, K18804); calmodulin-lysine N-methyltransferase (CAMKMT, K18826); [histone H4]-lysine20 N-methyltransferase PRDM6 (PRDM6, K20795); [histone H3]-lysine4 N-trimethyltransferase PRDM7/9 (PRDM7_9, K20796); [histone H3]-lysine9 N-methyltransferase (PRDM16, K22410); [histone H3]-lysine4 N-trimethyltransferase ATXR3 (ATXR3, SDG2, K22748); [histone H3]-lysine36 N-trimethyltransferase (SET2, K23700); [histone H3]-lysine9 N-dimethyltransferase (SUVH1, K24405); [histone H3]-lysine27 N-methyltransferase (ATXR5_6, K24406); [histone H4]-lysine20 N-trimethyltransferase (SET9, K24407). Genes: human MECOM, ASH1L, KMT2A, KMT2D, KMT2C, KMT2E, SUV39H1, SUV39H2, EHMT2, EHMT1, SETD1B, SETD1A, SETD2, NSD2, NSD3, SMYD1, SMYD2, SMYD3, DOT1L, KMT5A, EZH2, SETD7, PRDM2, SETMAR, KMT2B, NSD1, EZH1, SETDB2, CAMKMT, PRDM6, PRDM7, PRDM9, PRDM16; budding yeast SET1, DOT1, CTM1, SET2; Arabidopsis SUVH6, SUVH2, SUVH5, SUVH9, SUVH4, SDG37, MEA, SWN, SDG20, AT4G35987, SDG2, SUVH1, ATXR5, ATXR6.
- Protein N6-methyl-L-lysine => Protein N6,N6-dimethyl-L-lysine. Reaction R04866: S-Adenosyl-L-methionine + Protein N6-methyl-L-lysine <=> S-Adenosyl-L-homocysteine + Protein N6,N6-dimethyl-L-lysine [EC 2.1.1.354, 2.1.1.355, 2.1.1.356, 2.1.1.357, 2.1.1.359, 2.1.1.360, 2.1.1.362, 2.1.1.368, 2.1.1.370, 2.1.1.371, 2.1.1.372, 2.1.1.59, 2.1.1.60]. Catalysed by [histone H3]-lysine4 N-trimethyltransferase ASH1L (ASH1L, K06101); [histone H3]-lysine4 N-trimethyltransferase MLL1 (MLL1, K09186); [histone H3]-lysine4 N-trimethyltransferase MLL2 (MLL2, ALR, K09187); [histone H3]-lysine4 N-trimethyltransferase MLL3 (MLL3, K09188); [histone H3]-lysine4 N-trimethyltransferase MLL5 (MLL5, K09189); [histone H3]-lysine9 N-trimethyltransferase SUV39H (SUV39H, CLR4, K11419); [histone H3]-lysine9 N-trimethyltransferase EHMT (EHMT, K11420); [histone H3]-lysine4 N-trimethyltransferase SETD1 (SETD1, SET1, K11422); [histone H3]-lysine36 N-trimethyltransferase (SETD2, K11423); [histone H3]-lysine36 N-dimethyltransferase NSD2 (WHSC1, MMSET, K11424); [histone H3]-lysine4 N-dimethyltransferase / [histone H3]-lysine27 N-dimethyltransferase (WHSC1L1, NSD3, K11425); [histone H3]-lysine4/36 N-trimethyltransferase SMYD (SMYD, K11426); [histone H3]-lysine79 N-trimethyltransferase (DOT1L, DOT1, K11427); [histone H4]-N-methyl-L-lysine20 N-methyltransferase (SUV420H, K11429); [histone H3]-lysine27 N-trimethyltransferase EZH2 (EZH2, K11430); [histone H3]-lysine9 N-trimethyltransferase PRDM2 (PRDM2, RIZ, K11432); [histone H3]-lysine36 N-dimethyltransferase SETMAR (SETMAR, K11433); [histone H3]-lysine4 N-trimethyltransferase MLL4 (MLL4, K14959); [histone H3]-lysine36 N-dimethyltransferase NSD1 (NSD1, K15588); [histone H3]-lysine27 N-trimethyltransferase EZH1 (EZH1, K17451); [histone H3]-lysine9 N-trimethyltransferase SETDB2 (SETDB2, K18494); [cytochrome c]-lysine N-methyltransferase (CTM1, K18804); calmodulin-lysine N-methyltransferase (CAMKMT, K18826); [histone H3]-lysine4 N-trimethyltransferase PRDM7/9 (PRDM7_9, K20796); [histone H3]-lysine4 N-trimethyltransferase ATXR3 (ATXR3, SDG2, K22748); [histone H3]-lysine36 N-trimethyltransferase (SET2, K23700); [histone H3]-lysine9 N-dimethyltransferase (SUVH1, K24405); [histone H4]-lysine20 N-trimethyltransferase (SET9, K24407). Genes: human ASH1L, KMT2A, KMT2D, KMT2C, KMT2E, SUV39H1, SUV39H2, EHMT2, EHMT1, SETD1B, SETD1A, SETD2, NSD2, NSD3, SMYD1, SMYD2, SMYD3, DOT1L, KMT5B, KMT5C, EZH2, PRDM2, SETMAR, KMT2B, NSD1, EZH1, SETDB2, CAMKMT, PRDM7, PRDM9; budding yeast SET1, DOT1, CTM1, SET2; Arabidopsis SUVH6, SUVH2, SUVH5, SUVH9, SUVH4, SDG37, MEA, SWN, SDG20, AT4G35987, SDG2, SUVH1.
- Protein N6,N6-dimethyl-L-lysine => Protein N6,N6,N6-trimethyl-L-lysine. Reaction R04867: S-Adenosyl-L-methionine + Protein N6,N6-dimethyl-L-lysine <=> S-Adenosyl-L-homocysteine + Protein N6,N6,N6-trimethyl-L-lysine [EC 2.1.1.354, 2.1.1.355, 2.1.1.356, 2.1.1.359, 2.1.1.360, 2.1.1.366, 2.1.1.372, 2.1.1.59, 2.1.1.60]. Catalysed by [histone H3]-lysine4 N-trimethyltransferase ASH1L (ASH1L, K06101); [histone H3]-lysine4 N-trimethyltransferase MLL1 (MLL1, K09186); [histone H3]-lysine4 N-trimethyltransferase MLL2 (MLL2, ALR, K09187); [histone H3]-lysine4 N-trimethyltransferase MLL3 (MLL3, K09188); [histone H3]-lysine4 N-trimethyltransferase MLL5 (MLL5, K09189); [histone H3]-lysine9 N-trimethyltransferase SUV39H (SUV39H, CLR4, K11419); [histone H3]-lysine9 N-trimethyltransferase EHMT (EHMT, K11420); [histone H3]-N6,N6-dimethyl-lysine9 N-methyltransferase (SETDB1, K11421); [histone H3]-lysine4 N-trimethyltransferase SETD1 (SETD1, SET1, K11422); [histone H3]-lysine36 N-trimethyltransferase (SETD2, K11423); [histone H3]-lysine36 N-dimethyltransferase NSD2 (WHSC1, MMSET, K11424); [histone H3]-lysine4 N-dimethyltransferase / [histone H3]-lysine27 N-dimethyltransferase (WHSC1L1, NSD3, K11425); [histone H3]-lysine4/36 N-trimethyltransferase SMYD (SMYD, K11426); [histone H3]-lysine79 N-trimethyltransferase (DOT1L, DOT1, K11427); [histone H3]-lysine27 N-trimethyltransferase EZH2 (EZH2, K11430); [histone H3]-lysine9 N-trimethyltransferase PRDM2 (PRDM2, RIZ, K11432); [histone H3]-lysine4 N-trimethyltransferase MLL4 (MLL4, K14959); [histone H3]-lysine36 N-dimethyltransferase NSD1 (NSD1, K15588); [histone H3]-lysine27 N-trimethyltransferase EZH1 (EZH1, K17451); [histone H3]-lysine9 N-trimethyltransferase SETDB2 (SETDB2, K18494); [cytochrome c]-lysine N-methyltransferase (CTM1, K18804); calmodulin-lysine N-methyltransferase (CAMKMT, K18826); [histone H3]-lysine4 N-trimethyltransferase PRDM7/9 (PRDM7_9, K20796); [histone H3]-lysine4 N-trimethyltransferase ATXR3 (ATXR3, SDG2, K22748); [histone H3]-lysine36 N-trimethyltransferase (SET2, K23700); [histone H4]-lysine20 N-trimethyltransferase (SET9, K24407). Genes: human ASH1L, KMT2A, KMT2D, KMT2C, KMT2E, SUV39H1, SUV39H2, EHMT2, EHMT1, SETDB2, SETDB1, SETD1B, SETD1A, SETD2, NSD2, NSD3, SMYD1, SMYD2, SMYD3, DOT1L, EZH2, PRDM2, KMT2B, NSD1, EZH1, CAMKMT, PRDM7, PRDM9; budding yeast SET1, DOT1, CTM1, SET2; Arabidopsis SUVH6, SUVH2, SUVH5, SUVH9, SUVH4, SDG37, MEA, SWN, AT4G35987, SDG2.
- Protein N6,N6,N6-trimethyl-L-lysine => N6,N6,N6-Trimethyl-L-lysine. Reaction R04313: N6,N6,N6-Trimethyl-L-lysine + 2 Protein <=> Protein N6,N6,N6-trimethyl-L-lysine + 2 H2O [EC 3.4.-.-].
- N6,N6,N6-Trimethyl-L-lysine => (3S)-3-Hydroxy-N6,N6,N6-trimethyl-L-lysine. Reaction R03451: N6,N6,N6-Trimethyl-L-lysine + 2-Oxoglutarate + Oxygen <=> (3S)-3-Hydroxy-N6,N6,N6-trimethyl-L-lysine + Succinate + CO2 [EC 1.14.11.8]. Catalysed by trimethyllysine dioxygenase (TMLHE, K00474). Genes: human TMLHE.
- (3S)-3-Hydroxy-N6,N6,N6-trimethyl-L-lysine => Glycine + 4-Trimethylammoniobutanal. Reaction R03284: 4-Trimethylammoniobutanal + Glycine <=> (3S)-3-Hydroxy-N6,N6,N6-trimethyl-L-lysine [EC 4.1.2.-].
- 4-Trimethylammoniobutanal => 4-Trimethylammoniobutanoate. Reaction R03283: 4-Trimethylammoniobutanal + NAD+ + H2O <=> 4-Trimethylammoniobutanoate + NADH + H+ [EC 1.2.1.3, 1.2.1.47]. Catalysed by aldehyde dehydrogenase (NAD+) (ALDH, K00128); aldehyde dehydrogenase family 9 member A1 (ALDH9A1, K00149); aldehyde dehydrogenase family 7 member A1 (ALDH7A1, K14085). Genes: human ALDH2, ALDH1B1, ALDH3A2, ALDH9A1, ALDH7A1; budding yeast ALD5, HFD1, ALD3, ALD2, ALD4, ALD6; Arabidopsis ALDH2B7, ALDH3H1, ALDH2B4, ALDH22A1, ALDH3I1, ALDH3F1, ALDH7B4.
- 4-Trimethylammoniobutanoate => Carnitine. Reaction R02397: 4-Trimethylammoniobutanoate + 2-Oxoglutarate + Oxygen <=> Carnitine + Succinate + CO2 [EC 1.14.11.1]. Catalysed by gamma-butyrobetaine dioxygenase (BBOX1, K00471). Genes: human BBOX1.
- Links Butanoyl-CoA and Crotonoyl-CoA. Reaction R09738: Butanoyl-CoA + NADP+ <=> Crotonoyl-CoA + NADPH + H+ [EC 1.3.1.86]. Enzyme: crotonyl-CoA reductase.

Name of this pathway: Lysine degradation
KEGG reference pathway map00310
Class: Metabolism > Amino acid metabolism

Modules:
- Lysine degradation, lysine => saccharopine => acetoacetyl-CoA (M00032)
- Lysine degradation, bacteria, L-lysine => succinate (M00956)
- Lysine degradation, bacteria, L-lysine => glutarate => succinate/acetyl-CoA (M00957)
- Lysine degradation, bacteria, L-lysine => D-lysine => succinate (M00960)

Network elements (human):
- Lysine degradation 1 (N01685)
- Lysine degradation 2 (N01686)
- Lysine degradation 3 (N01687)

Diseases:
- Nevo syndrome (H00980)
- Lysyl hydroxylase 3 deficiency (H01192)
- Saccharopinuria (H01242)
- Pyridoxine-dependent epilepsy (H01247)
- 3-Hydroxyacyl-CoA dehydrogenase deficiency (H01364)

Related pathways:
- Citrate cycle (TCA cycle) (map00020)
- Lysine biosynthesis (map00300)
- Penicillin and cephalosporin biosynthesis (map00311)
- Biotin metabolism (map00780)

Cross-references:
- GO: 0006554

References:
- Vaz FM and Wanders RJ. Carnitine biosynthesis in mammals. Biochem J 361:417-29 (2002) doi:10.1042/bj3610417
- Large PJ and Robertson A. The route of lysine breakdown in Candida tropicalis. FEMS Microbiol Lett 66:209-13 (1991) PMID:1682209
- PubMed ids linked to this entry: 11802770, 1682209
